Organism: Homo sapiens
Source: OmniPath curated transcription factor targets

Targets, with the resources that list them (1):
- ACTG2 (actin gamma 2, smooth muscle): CollecTRI, GOA, NTNU.Curated, SIGNOR, TRRUST; PMID 19797053, 24106278

Transcription factor: MYOCD (myocardin)
